A compound

Properties:
  Formula: C15H22O
  Exact mass: 218.1671
  Mol weight: 218.33

Reactions:
  (5S)-Albaflavenol + 2 Reduced [2Fe-2S] ferredoxin + 2 H+ + Oxygen <=> this compound + 2 Oxidized [2Fe-2S] ferredoxin + 2 H2O (R08852, EC 1.14.15.39, 1.14.13.106)
  (5R)-Albaflavenol + 2 Reduced [2Fe-2S] ferredoxin + 2 H+ + Oxygen <=> this compound + 2 Oxidized [2Fe-2S] ferredoxin + 2 H2O (R08854, EC 1.14.15.39, 1.14.13.106)
  (+)-epi-Isozizaene + 4 Reduced [2Fe-2S] ferredoxin + 4 H+ + 2 Oxygen <=> this compound + 4 Oxidized [2Fe-2S] ferredoxin + 3 H2O (R10072, EC 1.14.15.39, 1.14.13.106)

Pathways:
  Sesquiterpenoid and triterpenoid biosynthesis (map00909)
  Biosynthesis of secondary metabolites (map01110)

Classification:
  Lipids > PR  Prenol lipids > PR01 Isoprenoids > PR0103 C15 isoprenoids (sesquiterpenes) > PR010370 Zizaane and prezizaane sesquiterpenoids
  Phytochemical compounds > Terpenoids > Sesquiterpenoids (C15) > Bisabolanes

The compound described above: Albaflavenone
KEGG compound C17954

Cross-references:
  PubChem: 96024175
  LIPIDMAPS: LMPR0103700006
  KNApSAcK: C00016952
  NIKKAJI: J577.415B
